Reaction: Fluvastatin (MNXM744699) = Trans-lactone-fluvastatin (MNXM744919) + H2O (WATER)
Mass and charge balanced.
Compounds:
- Fluvastatin (MNXM744699; biggM:fvs), C24H25FNNaO4, charge 0, SMILES CC(C)N1C2=CC=CC=C2C(C2=CC=C(F)C=C2)=C1C=CC(O)CC(O)CC(=O)O[Na]
- Trans-lactone-fluvastatin (MNXM744919; biggM:tlacfvs), C24H23FNNaO3, charge 0, SMILES CC(C)N1C2=CC=CC=C2C(C2=CC=C(F)C=C2)=C1/C=C/C1CC(O[Na])CC(=O)O1
- H2O (WATER; mnx:WATER), H2O, charge 0, SMILES [H]O[H]

The same reaction in each source database:
- BiGG: Fluvastatin = H2O H2O + Trans-lactone-fluvastatin

Names: Hydrolysis of lactone to fluvastatin in hepatocytes

Source identifiers: BiGG FVShc
MetaNetX MNXR157482
